CHRNA7: pathway-derived functional interactions
Reactome functional interaction network. Organism: Homo sapiens.

- CHRNA7 is functionally linked, without direction, to [same complex, shared input] APP.
- CHRNA7 is functionally linked, without direction, to [same complex] CHRNA2, CHRNA3, CHRNA4, CHRNA5, CHRNA6, CHRNA9, CHRNB2, CHRNB3, CHRNB4.